Curated chemical-gene interactions, Comparative Toxicogenomics Database
Organism: Homo sapiens

The compound results in increased expression of protein:
- H2AX (PMID 31154085)

Effects on cell and tissue processes:
- the compound results in decreased cellular metabolic process, in Liver, Cell Line (PMID 31154085)

Compound: erucifoline (MeSH C459639)
